ethylene glycol degradation

Source: MetaCyc pathway diagram

Processes:
1. NAD+ + ethylene glycol <=> glycolaldehyde + H+ + NADH
   catalysed by: FucO (needs or is activated by Fe2+) (inhibited by Zn2+); YLL056C (inhibited by Ca2+, Ni2+, Zn2+, Cu2+, Mn2+)
2. H2O + glycolaldehyde + NAD+ => glycolate + 2 H+ + NADH
   catalysed by: AldA (inhibited by Zn2+, glycolaldehyde)

Identifier: PWY0-1280
